One subsystem of iEC1356_Bl21DE3, a genome-scale metabolic model of Escherichia coli BL21(DE3): 10 reactions and 13 genes.
The model file names no subsystems; reactions are grouped by the subsystem or pathway that their identifiers have in BiGG, VMH, KEGG or MetaCyc, so a group may be only a fragment of its pathway.

1. Alanine racemase, EC 5.1.1.1
   L-Alanine <-> D-Alanine  (cytosol)
   Genes: ECD_RS06220 or ECD_RS20655

2. D-Amino acid dehydrogenase, EC 1.4.99.1
   D-Alanine + FAD + H2O -> FADH2 + Ammonium + Pyruvate  (cytosol)
   Genes: ECD_RS06215

3. L-alanine transaminase, EC 2.6.1.2
   2-Oxoglutarate + L-Alanine <-> L-Glutamate + Pyruvate  (cytosol)
   Genes: ECD_RS11485 or ECD_RS11870

4. Aspartate transaminase, EC 2.6.1.1
   2-Oxoglutarate + L-Aspartate <-> L-Glutamate + Oxaloacetate  (cytosol)
   Genes: ECD_RS04945

5. L-asparaginase, EC 3.5.1.38, 3.5.5.4, 3.5.1.1
   L-Asparagine + H2O -> L-Aspartate + Ammonium  (periplasm)
   Genes: ECD_RS14560

6. Valine-pyruvate aminotransferase, EC 2.6.1.66
   3-Methyl-2-oxobutanoate + L-Alanine -> Pyruvate + L-Valine  (cytosol)
   Genes: ECD_RS17895

7. L-asparaginase, EC 3.5.1.38, 3.5.5.4, 3.5.1.1
   L-Asparagine + H2O -> L-Aspartate + Ammonium  (cytosol)
   Genes: ECD_RS09115 or ECD_RS04280

8. Asparagine synthase (glutamine-hydrolysing), EC 6.3.5.4
   L-Aspartate + ATP + L-Glutamine + H2O -> AMP + L-Asparagine + L-Glutamate + H+ + Diphosphate  (cytosol)
   Genes: asnB [ECD_RS03230]

9. Asparagine synthetase, EC 6.3.1.1, 6.3.5.4
   L-Aspartate + ATP + Ammonium -> AMP + L-Asparagine + H+ + Diphosphate  (cytosol)
   Genes: ECD_RS18940

10. L-aspartase, EC 4.3.1.1
   L-Aspartate -> Fumarate + Ammonium  (cytosol)
   Genes: ECD_RS21115

Subsystem: Alanine and Aspartate Metabolism